DUSP10: pathway-derived functional interactions
Reactome functional interaction network. Organism: Homo sapiens.

DUSP10 inhibits (-) [inhibition] MAP2K4, MAPK8, MAPK9.
DUSP10 is functionally linked, without direction, to [catalysis, inhibition, same complex, shared input] MAPK11, MAPK14.
DUSP10 is functionally linked, without direction, to [catalysis, inhibition] MAPK12, MAPK13.